L-valine biosynthesis in Chlorobium luteolum (strain DSM 273 / BCRC 81028 / 2530) (Pelodictyon luteolum)

Class: Amino-acid biosynthesis

Sub-pathway: L-valine from pyruvate
Step 2 of 4: Ketol-acid reductoisomerase (NADP(+)), gene ilvC (Plut_0604), UniProt Q3B594, EC 1.1.1.86
  (2R)-2,3-dihydroxy-3-methylbutanoate + NADP(+) = (2S)-2-acetolactate + NADPH + H(+) [RHEA:22068]
  (2R,3R)-2,3-dihydroxy-3-methylpentanoate + NADP(+) = (S)-2-ethyl-2-hydroxy-3-oxobutanoate + NADPH + H(+) [RHEA:13493]
  Cofactors: Mg(2+)
  Function: Involved in the biosynthesis of branched-chain amino acids (BCAA). Catalyzes an alkyl-migration followed by a ketol-acid reduction of (S)-2-acetolactate (S2AL) to yield (R)-2,3-dihydroxy-isovalerate. In the isomerase reaction, S2AL is rearranged via a Mg-dependent methyl migration to produce 3-hydroxy-3-methyl-2-ketobutyrate (HMKB). In the reductase reaction, this 2-ketoacid undergoes a metal-dependent reduction by NADPH to yield (R)-2,3-dihydroxy-isovalerate.
  Evidence for the pathway: by sequence model
Step 3 of 4: Dihydroxy-acid dehydratase, gene ilvD (Plut_0609), UniProt Q3B589, EC 4.2.1.9
  (2R)-2,3-dihydroxy-3-methylbutanoate => 3-methyl-2-oxobutanoate + H2O [RHEA:24809]
  (2R,3R)-2,3-dihydroxy-3-methylpentanoate => (S)-3-methyl-2-oxopentanoate + H2O [RHEA:27694]
  Cofactors: [2Fe-2S] cluster, Mg(2+)
  Evidence for the pathway: by sequence model
